furcatin degradation

Organisms with evidence: Viburnum furcatum
Source: MetaCyc

Reaction steps:
1. furcatin + H2O => chavicol + β-D-apiofuranosyl-(1->6)-D-glucose (EC 3.2.1.161; RXN-13672)
   enzyme: furcatin hydrolase [Viburnum furcatum], encoded by FH (Q75W17); inhibited by Cu2+ (noncompetitive), phenylmercuric chloride, Hg2+ (noncompetitive), Ag2+ (noncompetitive); located in chloroplast

Genes (1): FH

Identifier: PWY-7113
Synonyms: furcatin hydrolysis
Pathway class: Phenylpropanoid Derivative Degradation
Linked pathways: chavicol -> volatile cinnamoic ester biosynthesis
Expected taxonomic range: Spermatophyta
Expected taxonomic range: Spermatophyta
